Hydrogen Sulfide Lowers Proliferation and Induces Protective Autophagy in Colon Epithelial Cells
Hydrogen Sulfide Lowers Proliferation and Induces Protective Autophagy in Colon Epithelial Cells. Ya C. Wu, et al. PLoS One. 2012;7(5):e37572. PMC3362591, F6

. Schematic diagram showing the effects of H2S on cell proliferation and autophagy in relation to the AMPK signaling pathway.

Candidate Homo sapiens genes, from OCR of the figure and alias matching: PRKAA2, PRKAB2, PRKAB1, PRKAG2, PRKAG3, PRKAG1, PRKAA1
